ARL13B: pathway-derived functional interactions
Reactome functional interaction network. Organism: Homo sapiens.

ARL13B is acted on by [activation] CHMP2A, CHMP2B, CHMP3, CHMP4A, CHMP4B, CHMP4C, CHMP6, CHMP7, MVB12A, MVB12B, TSG101, UBAP1, VPS28, VPS37A, VPS37B, VPS37C, VPS37D.
ARL13B is functionally linked, without direction, to [same complex, shared input] DYNC1H1, DYNC1I1, DYNC1I2, DYNC1LI1, DYNC1LI2, DYNLL1, DYNLL2, HDAC6, HSF1, HSP90AA1, HSP90AB1, HSPA8, INPP5E, LAMP2, PDE6D, PRKN, RPS27A, UBA52, UBB, UBC, UBE2N, UBE2V1, VCP.